Automatic matches of the figure's words to Homo sapiens gene names (unchecked): IL1B, SUCNR1, HIF1A

Caption: Mitochondrial metabolite in immune cells. (A) Succinate is an intermediate produced during TCA cycle in mitochondria and can secrete to the extracellular space when mitochondrial function is disturbed. Extracellular succinate enhances antigen-specific activation of helper T cells through GPR91 of DCs. (B) Glycolysis is a metabolic pathway that provides intermediates for energy generation. The induction of glycolysis by TLR ligands promotes IL-1β gene expression by succinate-mediated stabilization of HIF-1α in macrophages. In addition, high concentrations of glucose increase IL-1β secretion in an NLRP3-dependent mechanism. However, the concise mechanism by which activation of glycolysis-TCA cycle contributes in activation of inflammasome is still unclear. HIF-1α, hypoxia-inducible factor 1-alpha; TCA, tricarboxylic acid. To see this illustration in color, the reader is referred to the web version of this article at www.liebertpub.com/ars
Paper: The Roles of Mitochondrial Damage-Associated Molecular Patterns in Diseases. Kiichi Nakahira, et al. Antioxid Redox Signal. 2015 Dec 10;23(17):1329-1350. PMC4685486, F5
Pathway figure: The Roles of Mitochondrial Damage-Associated Molecular Patterns in Diseases
